Organism: Mus musculus

Receptors in cell-cell communication lists:
Efna3 (Ephrin-A3): listed by Baccin 2020, ConnectomeDB2025, OmniPath ligrecextra; most lists have ligand and receptor the other way round; inferred from the human pair; membrane ligand; curators' verdict: not expressed; PMID 22568954
Efna1 (Ephrin-A1): listed by ConnectomeDB2025; most lists have ligand and receptor the other way round; inferred from the human pair; PMID 22568954
Efna2 (Ephrin-A2): listed by ConnectomeDB2025; most lists have ligand and receptor the other way round; inferred from the human pair; PMID 22568954
Efna4 (Ephrin-A4): listed by ConnectomeDB2025; most lists have ligand and receptor the other way round; inferred from the human pair; PMID 22568954
Efna5 (Ephrin-A5): listed by ConnectomeDB2025; most lists have ligand and receptor the other way round; inferred from the human pair; PMID 22568954

Ligand: Epha1
Protein name: Ephrin type-A receptor 1